EC 2.7.14.1: protein arginine kinase (BRENDA)

Protein in Geobacillus stearothermophilus: mcsB (P0DMM5) [Fuhrmann 2009, Schmidt 2013]
Substrates and products in Geobacillus stearothermophilus: ATP + [CtsR]-L-arginine62 -> ADP + [CtsR]-Nomega-phospho-L-arginine62 (product: enzyme specifically phosphorylates arginine residues in the DNA binding domain of heat-shock regulator protein CtsR, thereby impairing its function as a repressor of stress response genes. Modification occurs at residue R62) [Fuhrmann 2009]; ATP + [ClpC]-L-arginine -> ADP + [ClpC]-Nomega-phospho-L-arginine (Bacillus subtilis gene repressor, model substrate) [Schmidt 2013]; ATP + [CtsR]-L-arginine -> ADP + [CtsR]-Nomega-phospho-L-arginine (Geobacillus stearothermophilus heat-shock protein, model substrate) [Schmidt 2013]; ATP + [McsB]-L-arginine -> ADP + [McsB]-Nomega-phospho-L-arginine (autophosphorylation of enzyme) [Schmidt 2013]
Application in Geobacillus stearothermophilus: analysis (analysis of the fragmentation behavior of peptides with arginine phosphorylation in mass spectrometry and its influence on phospho-site localization) [Schmidt 2013]
Names used in Geobacillus stearothermophilus: McsB [Fuhrmann 2009]

Protein in Bacillus subtilis: studied in [Elsholz 2012]; mcsB (P37570) [Trentini 2014]
Natural substrates and products in Bacillus subtilis: ATP + a [protein]-L-arginine -> ADP + a [protein]-Nomega-phospho-L-arginine (protein arginine phosphorylation is a physiological significant protein modification in wild-type Bacillus subtilis cells) [Elsholz 2012]
Substrates and products in Bacillus subtilis: ATP + a [protein]-L-arginine -> ADP + a [protein]-Nomega-phospho-L-arginine [Elsholz 2012]
Function in Bacillus subtilis: physiological function (protein arginine phosphorylation is a physiological significant protein modification in wild-type Bacillus subtilis cells) [Elsholz 2012]
Application in Bacillus subtilis: analysis (use of a Bacillus subtilis ywlE- strain lacking the phosphatase activity corresponding to protein arginine kinase MscB as a source for arginine-phosphorylated proteins and mass spectrometry protocols to analyze the arginine modification. A substrate-trapping mutant of the YwlE phosphatase retains binding affinity toward arginine-phosphorylated proteins but cannot hydrolyze the captured substrates) [Trentini 2014]
Names used in Bacillus subtilis: McsB [Elsholz 2012]

Protein in Bacillus subtilis 168: mcsB (P37570) [Trentini 2014]

References:
[Fuhrmann 2009] Fuhrmann, J.; Schmidt, A.; Spiess, S.; Lehner, A.; Turgay, K.; Mechtler, K.; Charpentier, E.; Clausen, T. McsB is a protein arginine kinase that phosphorylates and inhibits the heat-shock regulator CtsR (2009), Science, 324, 1323-1327.
[Elsholz 2012] Elsholz, A.K.; Turgay, K.; Michalik, S.; Hessling, B.; Gronau, K.; Oertel, D.; Mader, U., Bernhardt, J., Becher, D., Hecker, M. and Gerth, U. Global impact of protein arginine phosphorylation on the physiology of Bacillus subtilis (2012), Proc. Natl. Acad. Sci. USA, 109, 7451-7456.
[Trentini 2014] Trentini, D.; Fuhrmann, J.; Mechtler, K.; Clausen, T. Chasing phosphoarginine proteins: Development of a selective enrichment method using a phosphatase trap (2014), Mol. Cell. Proteomics, 13, 1953-1964.
[Schmidt 2013] Schmidt, A.; Ammerer, G.; Mechtler, K. Studying the fragmentation behavior of peptides with arginine phosphorylation and its influence on phospho-site localization (2013), Proteomics, 13, 945-954.